MNXR169957: reaction in the MetaNetX namespace

Reaction: UDP (MNXM1102128) + hyocholoyl-24-O-(beta-D-glucuronate) (MNXM745100) = UDP-alpha-D-glucuronate (MNXM1104890) + hyocholate (MNXM738311)
Mass and charge balanced.
Compounds:
- UDP (MNXM1102128; chebi:58223), C9H11N2O12P2, charge -3, SMILES O=C1C=CN([C@@H]2O[C@H](COP(=O)([O-])OP(=O)([O-])[O-])[C@@H](O)[C@H]2O)C(=O)N1
- hyocholoyl-24-O-(beta-D-glucuronate) (MNXM745100; chebi:136904), C30H47O11, charge -1, SMILES C[C@H](CCC(=O)O[C@@H]1O[C@H](C(=O)[O-])[C@@H](O)[C@H](O)[C@H]1O)[C@H]1CC[C@H]2[C@@H]3[C@H](O)[C@H](O)[C@@H]4C[C@H](O)CC[C@]4(C)[C@H]3CC[C@]12C
- UDP-alpha-D-glucuronate (MNXM1104890; chebi:58052), C15H19N2O18P2, charge -3, SMILES O=C1C=CN([C@@H]2O[C@H](COP(=O)([O-])OP(=O)([O-])O[C@H]3O[C@H](C(=O)[O-])[C@@H](O)[C@H](O)[C@H]3O)[C@@H](O)[C@H]2O)C(=O)N1
- hyocholate (MNXM738311; chebi:133661), C24H39O5, charge -1, SMILES C[C@H](CCC(=O)[O-])[C@H]1CC[C@H]2[C@@H]3[C@H](O)[C@H](O)[C@@H]4C[C@H](O)CC[C@]4(C)[C@H]3CC[C@]12C

The same reaction in each source database:
- Rhea 52960: hyocholate + UDP-alpha-D-glucuronate = hyocholoyl-24-O-(beta-D-glucuronate) + UDP
